MNXR175937: HIV RNase H

Reaction: DNA-Holder (MNXM511577) + RNA-Holder (MNXM681160) = RNA-DNA-hybrids (MNXM741355)
Not balanced or not checked.
Compounds:
- DNA-Holder (MNXM511577; seedM:cpd26894)
- RNA-Holder (MNXM681160; seedM:cpd28041), C10H14O16P3*4, charge -3, SMILES [*]OP(=O)([O-])OC[C@H]1O[C@@H]([*])[C@H](O)[C@@H]1OP(=O)([O-])OC[C@H]1O[C@@H]([*])[C@H](O)[C@@H]1OP(=O)([O-])O[*]
- RNA-DNA-hybrids (MNXM741355; seedM:cpd28039), C30H42O41P8*10, charge -8, SMILES [*]OP(=O)([O-])OC[C@H]1O[C@@H]([*])C[C@@H]1OP(=O)([O-])OC[C@H]1O[C@@H]([*])C[C@@H]1OP(=O)([O-])OC[C@H]1O[C@@H]([*])C[C@@H]1OP(=O)([O-])O[*].[*]OP(=O)([O-])OC[C@H]1O[C@@H]([*])[C@H](O)[C@@H]1OP(=O)([O-])OC[C@H]1O[C@@H]([*])[C@H](O)[C@@H]1OP(=O)([O-])OC[C@H]1O[C@@H]([*])[C@H](O)[C@@H]1OP(=O)([O-])O[*]
EC numbers: 3.1.26.13 (retroviral ribonuclease H)

The same reaction in each source database:
- ModelSEED rxn21432 (HIV RNase H; RT/RNase H; RXN-11143.c; retroviral reverse transcriptase RNaseH; retroviral ribonuclease H): RNA-DNA-hybrids = DNA-Holder + RNA-Holder
